TMEM150B (Homo sapiens): relations recorded in Comparative Toxicogenomics Database

TMEM150B is affected by benzo[a]pyrene [PMID 27901495, 32234424]; leflunomide [PMID 28988120]; sodium arsenite [PMID 29301061].